Visualization of metabolic and proteomics pathways that may supply symbionts with energy under symbiotic conditions
Plant-bacterium interactions analyzed by proteomics. Amber Afroz, et al. Front Plant Sci. 2013;4:21. PMC3573209, F1

Visualization of metabolic and proteomics pathways that may supply symbionts with energy under symbiotic conditions. The TCA cycle, gluconeogenesis/glycolysis, Entner–Doudoroff pathway and the Pentose Phosphate pathway are shown. Circles indicate proteins that have been detected at the transcriptomics and/or proteomics level. Abbreviations: PP, Pentose Phosphate; DHAP, dihydroxyacetone phosphate; GAP, glyceraldehyde-3-phosphate; PEP, phosphoenolpyruvate; OAA, oxaloacetate; G, glucose; F, fructose; EF-Tu, elongation factor thermo unstable; SOD, superoxide dismutase; HSP, heat shock protein; T2SS, type II secretion system; T3SS, type III secretion system.
